Organism: Arabidopsis thaliana
Source: PlantGSEA

Genes (11):
IDD1, IDD5, IDD7, IDD11, IDD2, NUC, AT5G60470, IDD12, AT3G45260, JKD, MGP

Set: IDZ_GENE_FAMILY_INDETERMINATE1-LIKE_ZINC_FINGER_PROTEIN_IDZ_FAMILY
IDZ Gene Family ,INDETERMINATE1-like zinc finger protein IDZ family
Collection: other
